MNXR131818: dimethylpropiothetin dethiomethylase

Reaction: pyruvate + thioglycolate + NH4(+) = S-carboxymethyl-L-cysteine + H2O
Mass and charge balanced.
EC numbers: 4.4.1.3 (dimethylpropiothetin dethiomethylase)

The same reaction in each source database:
- SABIO-RK 13180: H2O + S-Carboxymethyl-L-cysteine = Pyruvate + NH3 + Thioglycolate
